Porphyrin metabolism in Corynebacterium striatum
Subsystem of iCstr1054FB23 (BioModels MODEL2304270001), a genome-scale metabolic model of Corynebacterium striatum. It holds 16 reactions and 16 genes.

1. Ferrochelatase (FCLT), EC 4.99.1.1
   Fe2+ + Protoporphyrin → 2 H+ + Protoheme C34H30FeN4O4  (default)
   Genes: I6I11_02365
   Rhea 22584, 22585; KEGG R00310; MetaNetX MNXR99471

2. Heme O synthase (HEMEOS), EC 2.5.1.-
   Farnesyl diphosphate + H2O + Protoheme C34H30FeN4O4 → Heme O C49H56FeN4O5 + Diphosphate  (default)
   Genes: I6I11_02235
   Rhea 28070, 28071; KEGG R07411; MetaNetX MNXR100596

3. Ferroxidase (FEROpp), EC 1.16.3.1
   4 Fe2+ + 4 H+ + O2 → 4 Iron (Fe3+) + 2 H2O  (default)
   Genes: I6I11_09445 or I6I11_00495
   Rhea 11148, 11149; KEGG R00078; MetaNetX MNXR99561

4. L threonine kinase (LTHRK), EC 2.7.1.177
   ATP + L-Threonine → ADP + H+ + L-Threonine O-3-phosphate  (default)
   Genes: I6I11_09350
   Rhea 33707, 33708; KEGG R06531; MetaNetX MNXR101251

5. Coproporphyrinogen oxidase (O2 required) (CPPPGO), EC 1.3.3.3
   Coproporphyrinogen III + 2 H+ + O2 → 2 CO2 + 2 H2O + Protoporphyrinogen IX  (default)
   Genes: I6I11_05455
   Rhea 18257, 18258; KEGG R03220; MetaNetX MNXR96880

6. Oxygen Independent coproporphyrinogen-III oxidase (CPPPGO2), EC 1.3.98.3, 1.3.99.22
   2 S-Adenosyl-L-methionine + Coproporphyrinogen III → 2 CO2 + 2 5'-Deoxyadenosine + 2 L-Methionine + Protoporphyrinogen IX  (default)
   Genes: I6I11_05455
   Rhea 15425, 15426; KEGG R06895; MetaNetX MNXR96881

7. Glutamate-1-semialdehyde aminotransferase (G1SAT), EC 5.4.3.8
   L-Glutamate 1-semialdehyde ⇌ 5-Amino-4-oxopentanoate  (default)
   Genes: I6I11_11010
   Rhea 14265, 14266; KEGG R02272; MetaNetX MNXR99850

8. Porphobilinogen synthase (PPBNGS), EC 4.2.1.24
   2 5-Amino-4-oxopentanoate → 2 H2O + H+ + Porphobilinogen  (default)
   Genes: I6I11_10940
   Rhea 24064, 24065; KEGG R00036; MetaNetX MNXR103095

9. Hydroxymethylbilane synthase (HMBS), EC 2.5.1.61, 4.3.1.8
   H2O + 4 Porphobilinogen → Hydroxymethylbilane + 4 Ammonium  (default)
   Genes: I6I11_10930
   Rhea 13185, 13186; KEGG R00084; MetaNetX MNXR100658

10. Uroporphyrinogen-III synthase (UPP3S), EC 4.2.1.75
   Hydroxymethylbilane → H2O + Uroporphyrinogen III  (default)
   Genes: I6I11_10935
   Rhea 18965, 18966; KEGG R03165; MetaNetX MNXR105139

11. Uroporphyrinogen methyltransferase (UPP3MT), EC 2.1.1.107
   2 S-Adenosyl-L-methionine + Uroporphyrinogen III → 2 S-Adenosyl-L-homocysteine + Dihydrosirohydrochlorin + H+  (default)
   Genes: I6I11_12970
   Rhea 32459, 32460; KEGG R03194; MetaNetX MNXR105137

12. Sirohydrochlorin dehydrogenase (NAD) (SHCHD2), EC 1.3.1.76
   Dihydrosirohydrochlorin + NAD+ → 2 H+ + NADH + Sirohydrochlorin  (default)
   Genes: I6I11_12970
   Rhea 15613, 15614; KEGG R03947; MetaNetX MNXR104373

13. Sirohydrochlorin ferrochelatase (SHCHF), EC 4.99.1.4
   Fe2+ + Sirohydrochlorin → 2 H+ + Siroheme C42H36FeN4O16  (default)
   Genes: I6I11_12960 or I6I11_12970
   Rhea 24360, 24361; KEGG R02864; MetaNetX MNXR104375

14. Uroporphyrinogen decarboxylase (uroporphyrinogen III) (UPPDC1), EC 4.1.1.37
   4 H+ + Uroporphyrinogen III → 4 CO2 + Coproporphyrinogen III  (default)
   Genes: I6I11_10955
   Rhea 19865, 19866; KEGG R03197; MetaNetX MNXR105140

15. Glutamyl-tRNA reductase (GLUTRR), EC 1.2.1.70
   L-Glutamyl-tRNA(Glu) + H+ + NADPH → L-Glutamate 1-semialdehyde + NADP+ + TRNA (Glu)  (default)
   Genes: I6I11_10925
   KEGG R04109; MetaNetX MNXR100294

16. Glutamyl-tRNA synthetase (GLUTRS), EC 6.1.1.17, 6.1.1.24
   ATP + L-Glutamate + TRNA (Glu) → AMP + L-Glutamyl-tRNA(Glu) + Diphosphate  (default)
   Genes: I6I11_10055 or I6I11_01920
   KEGG R05578; MetaNetX MNXR100295

Genes: I6I11_05455, I6I11_02365, I6I11_09445, I6I11_00495, I6I11_11010, I6I11_10925, I6I11_10055, I6I11_01920, I6I11_02235, I6I11_10930, I6I11_09350, I6I11_10940, I6I11_12970, I6I11_12960, I6I11_10935, I6I11_10955